Swainston2016 - Reconstruction of human metabolic network (Recon 2.2) (BioModels MODEL1603150001): genome-scale metabolic model of Homo sapiens

The model has 7785 reactions, 6047 metabolites and 1675 genes. Metabolites by compartment: cytoplasm 1919, extracellular space 770, mitochondrion 756, boundary 722, endoplasmic reticulum 675, peroxisome 440, Golgi apparatus 312, lysosome 291, nucleus 161, mitochondrial intermembrane space 1.

Subsystems (reactions, genes):
- Transport, extracellular: 1472, 242
- Reactions with no subsystem: 849, 174
- Fatty acid oxidation: 809, 87
- Exchange/demand reaction: 736, 0
- Transport, mitochondrial: 288, 32
- Eicosanoid metabolism: 252, 73
- Nucleotide interconversion: 177, 116
- Transport, endoplasmic reticular: 154, 10
- Bile acid synthesis: 125, 43
- Fatty acid synthesis: 118, 17
- Tyrosine metabolism: 117, 61
- Transport, peroxisomal: 117, 10
- Transport, lysosomal: 106, 29
- Miscellaneous: 86, 77
- Sphingolipid metabolism: 83, 50
- N-glycan synthesis: 81, 24
- Transport, golgi apparatus: 78, 12
- Steroid metabolism: 76, 42
- Keratan sulfate degradation: 75, 11
- Vitamin A metabolism: 74, 34
- Arachidonic acid metabolism: 73, 22
- Tryptophan metabolism: 68, 52
- Urea cycle: 68, 25
- Glycerophospholipid metabolism: 66, 71
- Inositol phosphate metabolism: 64, 60
- Transport, nuclear: 64, 0
- Keratan sulfate synthesis: 59, 21
- Folate metabolism: 59, 13
- Cholesterol metabolism: 57, 29
- Androgen and estrogen synthesis and metabolism: 57, 17
- Phosphatidylinositol phosphate metabolism: 52, 34
- Blood group synthesis: 46, 11
- Chondroitin synthesis: 45, 41
- Chondroitin sulfate degradation: 44, 10
- Valine, leucine, and isoleucine metabolism: 41, 37
- Glycolysis/gluconeogenesis: 40, 77
- Arginine and Proline Metabolism: 39, 31
- Glycine, serine, alanine and threonine metabolism: 37, 25
- Methionine and cysteine metabolism: 36, 30
- Purine catabolism: 36, 28
- Pyrimidine catabolism: 35, 28
- Pentose phosphate pathway: 35, 22
- Starch and sucrose metabolism: 32, 25
- Aminosugar metabolism: 31, 29
- Pyruvate metabolism: 30, 40
- Vitamin D metabolism: 29, 3
- Tetrahydrobiopterin metabolism: 27, 9
- Heparan sulfate degradation: 27, 6
- Fructose and mannose metabolism: 25, 30
- NAD metabolism: 25, 20
- Xenobiotics metabolism: 25, 32
- Lysine metabolism: 24, 27
- Vitamin E metabolism: 24, 4
- Linoleate metabolism: 24, 17
- Citric acid cycle: 19, 27
- Pyrimidine synthesis: 19, 15
- CoA synthesis: 17, 10
- N-glycan degradation: 16, 15
- Selenoamino acid metabolism: 16, 22
- Alanine and aspartate metabolism: 16, 13
- Glutathione metabolism: 16, 24
- Vitamin C metabolism: 16, 14
- Histidine metabolism: 16, 23
- O-glycan synthesis: 15, 23
- Glutamate metabolism: 15, 20
- Glyoxylate and dicarboxylate metabolism: 15, 30
- Ubiquinone synthesis: 14, 4
- Cytochrome metabolism: 14, 20
- Propanoate metabolism: 13, 22
- Triacylglycerol synthesis: 13, 28
- Glycosphingolipid metabolism: 13, 5
- beta-Alanine metabolism: 12, 22
- Biotin metabolism: 12, 2
- Galactose metabolism: 12, 19
- Dietary fiber binding: 12, 0
- Purine synthesis: 11, 5
- Vitamin B6 metabolism: 11, 4
- Heme synthesis: 10, 8
- Phenylalanine metabolism: 10, 14
- Oxidative phosphorylation: 10, 101
- Limonene and pinene degradation: 9, 16
- Taurine and hypotaurine metabolism: 8, 6
- R group synthesis: 8, 0
- C5-branched dibasic acid metabolism: 8, 3
- Vitamin B2 metabolism: 7, 9
- ROS detoxification: 7, 4
- CoA catabolism: 6, 11
- Thiamine metabolism: 6, 2
- Squalene and cholesterol synthesis: 6, 7
- Alkaloid synthesis: 5, 5
- Nucleotide sugar metabolism: 5, 2
- Hyaluronan metabolism: 5, 7
- Exchange and demand reactions: 5, 0
- Butanoate metabolism: 3, 9
- Nucleotide salvage pathway: 3, 2
- Heme degradation: 3, 5
- D-alanine metabolism: 3, 3
- Stilbene, coumarine and lignin synthesis: 2, 1
- Vitamin B12 metabolism: 2, 1
- Cysteine Metabolism: 2, 3
- Lipoate metabolism: 2, 0

Biomass reaction protein component of biomass: 0.71619 L-alanine + 0.508867 L-argininium(1+) + 0.395779 L-asparagine + 0.499448 L-aspartate(1-) + 0.0659646 L-cysteine + 0.461756 L-glutamine + 0.546558 L-glutamate(1-) + 0.7633 glycine + 0.179051 L-histidine + 0.405212 L-isoleucine + 0.77272 L-leucine + 0.838683 L-lysinium(1+) + 0.216742 L-methionine + 0.367521 L-phenylalanine + 0.584249 L-proline + 0.555992 L-serine + 0.442904 L-threonine + 0.018847 L-tryptophan + 0.226161 L-tyrosine + 0.499448 L-valine + 29.2504 ATP(4-) + 29.2504 water => protein component of biomass + 29.2504 ADP(3-) + 29.2504 hydrogenphosphate + 29.2504 proton

Biomass reaction lipid component of biomass: 0.21032 cholesterol + 0.120186 cardiolipin + 0.240361 1-phosphatidyl-1D-myo-inositol(1-) + 1.59237 phosphatidylcholine + 0.570866 phosphatidylethanolamine + 0.0300412 phosphatidylglycerol(1-) + 0.180268 sphingomyelin d18:1(1+) + 0.0600928 phosphatidyl-L-serine(1-) => lipid component of biomass